Organism: Homo sapiens
EC: 1.1.1.8
Copies in the complex: 2

## Reactions catalysed
Dihydroxyacetone phosphate + NADH => Glycerol 3-phosphate + NAD
Glycerol 3-phosphate + NAD <=> Dihydroxyacetone phosphate + NADH
NADH + Hydrogen Ion + Dihydroxyacetone phosphate => NAD + Glycerol 3-phosphate

Enzyme or complex: Glycerol-3-phosphate dehydrogenase [NAD(+)], cytoplasmic (GPD1, UniProt P21695)